MNXR200479: reaction in the MetaNetX namespace

Reaction: S-adenosyl-L-homocysteine (MNXM1102167) + H(+) (MNXM1) + 5,6-Dehydrokawain (MNXM37905) = S-adenosyl-L-methionine (MNXM1363767) + (E)-4-hydroxy-6-(styryl)pyran-2-one (MNXM819574)
Mass and charge balanced.
Compounds:
- S-adenosyl-L-homocysteine (MNXM1102167; chebi:57856), C14H20N6O5S, charge 0, SMILES NC1=NC=NC2=C1N=CN2[C@@H]1O[C@H](CSCC[C@H]([NH3+])C(=O)[O-])[C@@H](O)[C@H]1O
- H(+) (MNXM1; mnx:PROTON), H, charge 1, SMILES [H+]
- 5,6-Dehydrokawain (MNXM37905; chebi:1995), C14H12O3, charge 0, SMILES COC1=CC(=O)OC(/C=C/C2=CC=CC=C2)=C1
- S-adenosyl-L-methionine (MNXM1363767; chebi:59789), C15H23N6O5S, charge 1, SMILES C[S+](CC[C@H]([NH3+])C(=O)[O-])C[C@H]1O[C@@H](N2C=NC3=C2N=CN=C3N)[C@H](O)[C@@H]1O
- (E)-4-hydroxy-6-(styryl)pyran-2-one (MNXM819574; metacycM:CPD-22601), C13H10O3, charge 0, SMILES O=C1C=C(O)C=C(/C=C/C2=CC=CC=C2)O1
EC numbers: 2.1.1.M66

The same reaction in each source database:
- MetaCyc RXN-24018: (E)-4-hydroxy-6-(styryl)pyran-2-one + S-adenosyl-L-methionine => 5,6-dehydrokavain + S-adenosyl-L-homocysteine + H+
